Photodegradation pathway of Rhodamine B (RhB) catalyzed by 2 : 1 : 1 Mn/Co/Ti LDH under visible light irradiation
Synthesis and characterization of Mn/Co/Ti LDH and its utilization as a photocatalyst in visible light assisted degradation of aqueous Rhodamine B. Priyadarshi Roy Chowdhury, et al. RSC Adv. 2016;6(113):112016-112034. PMC6089547, F16
